MNXR206705: reaction in the MetaNetX namespace

Reaction: NADH (MNXM10) + 3-oxo-6(S)-hydroxy-tetradec-8Z-enoate (MNXM1560381) + H(+) (MNXM1) = 3(S),6(S)-dihydroxy-tetradec-8Z-enoate (MNXM1560379) + NAD(+) (MNXM8)
Mass and charge balanced.
Compounds:
- NADH (MNXM10; chebi:57945), C21H27N7O14P2, charge -2, SMILES NC(=O)C1=CN([C@@H]2O[C@H](COP(=O)([O-])OP(=O)([O-])OC[C@H]3O[C@@H](N4C=NC5=C4N=CN=C5N)[C@H](O)[C@@H]3O)[C@@H](O)[C@H]2O)C=CC1
- 3-oxo-6(S)-hydroxy-tetradec-8Z-enoate (MNXM1560381; vmhM:CE5320), C14H23O4, charge -1, SMILES CCCCC/C=C\CC(O)CCC(=O)CC(=O)[O-]
- H(+) (MNXM1; mnx:PROTON), H, charge 1, SMILES [H+]
- 3(S),6(S)-dihydroxy-tetradec-8Z-enoate (MNXM1560379; vmhM:CE5317), C14H25O4, charge -1, SMILES CCCCC/C=C\CC(O)CCC(O)CC(=O)[O-]
- NAD(+) (MNXM8; chebi:57540), C21H26N7O14P2, charge -1, SMILES NC(=O)C1=CC=C[N+]([C@@H]2O[C@H](COP(=O)([O-])OP(=O)([O-])OC[C@H]3O[C@@H](N4C=NC5=C4N=CN=C5N)[C@H](O)[C@@H]3O)[C@@H](O)[C@H]2O)=C1

The same reaction in each source database:
- VMH RE3402M: Nicotinamide adenine dinucleotide + 3(S),6(S)-dihydroxy-tetradec-8Z-enoate => h + Nicotinamide adenine dinucleotide - reduced + 3-oxo-6(S)-hydroxy-tetradec-8Z-enoate
